Asbestos, Amphibole
Rattus norvegicus, Comparative Toxicogenomics Database, MeSH D017636

Asbestos, Amphibole results in increased expression of mRNA:
- Apoe, C3, C6, Cav1, F8, Kng2, Procr, Pros1, Tfpi2, Thbd (PMID 22352330)
- Ccl12, Ccl7, Ctsb, Cxcl3, Il1b, Il6, Nlrp3, Ptgs2 (PMID 22168577)
- Col1a2, Col3a1, Egfr, Msln, Wt1 (PMID 22251266)
- Cxcl2, Il18, Tnf (PMID 27083413)

Asbestos, Amphibole results in increased expression of protein:
- Cxcl1, Il1b, Tnf (PMID 27083413)

Asbestos, Amphibole results in decreased expression of mRNA:
- Pdgfa, Tgfb1 (PMID 21797767)
- Nlrp3 (PMID 27083413)

Asbestos, Amphibole results in increased phosphorylation of protein:
- Mapk1, Mapk3 (PMID 22168577)

Asbestos, Amphibole results in increased expression of protein modified form:
- Rps6, Stat3 (PMID 27083413)

Asbestos, Amphibole results in increased expression of:
- Cxcl2 (PMID 21605006)

Asbestos, Amphibole results in decreased expression of protein:
- Ifng (PMID 27083413)

Interactions in context:
- Deferoxamine promotes the reaction [Asbestos, Amphibole results in increased expression of CXCL2] (PMID 21605006)
- ferric chloride inhibits the reaction [Asbestos, Amphibole results in increased expression of CXCL2] (PMID 21605006)
- ferric chloride inhibits the reaction [Asbestos, Amphibole results in increased expression of IL1B mRNA] (PMID 22168577)
- Deferoxamine inhibits the reaction [Asbestos, Amphibole results in increased expression of IL6 mRNA] (PMID 22168577)
- ferric chloride inhibits the reaction [Asbestos, Amphibole results in increased phosphorylation of MAPK1 protein] (PMID 22168577)
- ferric chloride inhibits the reaction [Asbestos, Amphibole results in increased phosphorylation of MAPK3 protein] (PMID 22168577)

Effects on cell and tissue processes:
- Asbestos, Amphibole results in increased activation of protein kinase B activity, in Lung (PMID 27083413)
- Asbestos, Amphibole affects inflammatory response, in Lung (PMID 22251266)
- Asbestos, Amphibole results in increased lymphocyte chemotaxis, in Lung (PMID 27083413)
- Asbestos, Amphibole results in increased positive regulation of cell death, in Lung (PMID 27083413)
- Asbestos, Amphibole results in increased positive regulation of epithelial cell proliferation, in Bronchioles, Epithelial Cells (PMID 27083413)
- Asbestos, Amphibole results in increased positive regulation of epithelial cell proliferation, in Alveolar Epithelial Cells (PMID 27083413)
- Asbestos, Amphibole results in increased positive regulation of ERK1 and ERK2 cascade, in Lung (PMID 27083413)
- Asbestos, Amphibole results in increased positive regulation of immunoglobulin production, in Blood (PMID 23256773)
- [Asbestos, Amphibole results in increased positive regulation of immunoglobulin production] which results in increased susceptibility to Antigens, Nuclear, in Blood (PMID 23256773)
- Asbestos, Amphibole results in increased positive regulation of macrophage activation, in Lung (PMID 27083413)
- Asbestos, Amphibole results in increased positive regulation of macrophage chemotaxis, in Lung (PMID 27083413)
- Asbestos, Amphibole results in increased positive regulation of neutrophil extravasation, in Lung (PMID 27083413)
- Asbestos, Amphibole inhibits the reaction [Adenosine Diphosphate affects positive regulation of platelet aggregation], in Blood Platelets (PMID 22352330)
- Asbestos, Amphibole affects response to oxidative stress, in Aorta (PMID 22352330)
- Asbestos, Amphibole affects vasoconstriction, in Aorta (PMID 22352330)
